Relations of Homo sapiens LCE1A in Comparative Toxicogenomics Database, through Pathway Commons
This database curates links between chemicals and genes. Its gene-to-gene pairs are inferred by rule, often only because both genes are linked to the same chemical, so the cited papers may not show a direct effect.

LCE1A is affected by 2,3,7,8-tetrachlorodibenzodioxine [PMID 37788135]; 4,4'-sulfonyldiphenol [PMID 31601247]; Arsenic [PMID 32525701]; CGP 52608 [PMID 28238834]; Lactic Acid [PMID 30851411]; Resveratrol [PMID 23557933]; benzo[a]pyrene [PMID 27901495]; bis(2-chloroethyl) sulfide [PMID 25102026]; silicon dioxide [PMID 25895662]; valproic acid [PMID 29154799].
LCE1A is in a complex with RORA.